Kinetic measurements of one enzymatic reaction
Streptomyces coelicolor: geranyl diphosphate 2-C-methyltransferase (EC 2.1.1.255), SCO7701 (Q9F1Y5). Source: Biochemistry and molecular genetics of the biosynthesis of the earthy odorant methylisoborneol in Streptomyces coelicolor (PMID 18563898).
  forward direction; cofactor Mg2+; rate law Michaelis-Menten; recombinant; pH 7, 37 °C; concentration(Mg2+) 0.01 M, Km(Geranyl diphosphate) 1.31e-05 ± 1.4e-06 M, concentration(unknown compound) 5.2e-07 M, concentration(Geranyl diphosphate) 2e-06 to 3e-05 M, concentration(S-Adenosyl-L-methionine) 6e-05 M, kcat 0.0092 ± 0.0005 s^-1
  forward direction; cofactor Mg2+; rate law Michaelis-Menten; recombinant; pH 7, 37 °C; Km(S-Adenosyl-L-methionine) 4.3e-06 ± 3e-07 M, kcat 0.0057 ± 0.0002 s^-1, concentration(S-Adenosyl-L-methionine) 2e-06 to 3e-05 M, concentration(Geranyl diphosphate) 6e-05 M, concentration(Mg2+) 0.01 M, concentration(unknown compound) 5.2e-07 M

Reaction: S-Adenosyl-L-methionine + Geranyl diphosphate <-> S-Adenosyl-L-homocysteine + (E)-2-Methylgeranyl diphosphate (SABIO-RK)
KEGG Reaction: R09940
MetaNetX Reaction: MNXR113337
Rhea Reaction: 32519 32522 32520 32521
MetaCyc Reaction: RXN-12975